Pathway: AMP biosynthesis via salvage pathway
Organism: Mycolicibacterium vanbaalenii (strain DSM 7251 / JCM 13017 / BCRC 16820 / KCTC 9966 / NRRL B-24157 / PYR-1) (Mycobacterium vanbaalenii)

Class: Purine metabolism

Sub-pathway: AMP from ADP
Step 1 of 1: Adenylate kinase, gene adk (Mvan_1348), UniProt A1T4T2, EC 2.7.4.3
  AMP + ATP = 2 ADP [RHEA:12973]
  Location: Cytoplasm
  Function: Catalyzes the reversible transfer of the terminal phosphate group between ATP and AMP. Plays an important role in cellular energy homeostasis and in adenine nucleotide metabolism.
  Evidence for the pathway: by sequence model

Sub-pathway: AMP from adenine
Step 1 of 1: Adenine phosphoribosyltransferase, gene apt (Mvan_2586), UniProt A1T894, EC 2.4.2.7
  AMP + diphosphate = 5-phospho-alpha-D-ribose 1-diphosphate + adenine [RHEA:16609]
  Location: Cytoplasm
  Evidence for the pathway: by sequence model
